DUMP biosynthesis in Pyrobaculum calidifontis (strain DSM 21063 / JCM 11548 / VA1)

Class: Pyrimidine metabolism

Sub-pathway: dUMP from dCTP (dUTP route)
Step 1 of 2: dCTP deaminase, gene dcd (Pcal_1021), UniProt A3MUX9, EC 3.5.4.13
  dCTP + H2O + H(+) = dUTP + NH4(+) [RHEA:22680]
  Evidence for the pathway: by sequence model
